Relations of Homo sapiens PECR in Comparative Toxicogenomics Database, through Pathway Commons
This database curates links between chemicals and genes. Its gene-to-gene pairs are inferred by rule, often only because both genes are linked to the same chemical, so the cited papers may not show a direct effect.

PECR is affected by 2,3,7,8-tetrachlorodibenzodioxine [PMID 21724226, 21998131, 26290441, 28213091]; 4,4'-sulfonyldiphenol [PMID 27685785]; Bisphenol B [PMID 34186270]; CGP 52608 [PMID 28238834]; Copper [PMID 20971185]; GW 4064 [PMID 30611723]; GW 7647 [PMID 30611723]; N(alpha)-methyl-L-tryptophan [PMID 31054353]; O-methyleugenol [PMID 32234424]; S-(1,2-dichlorovinyl)-L-cysteine [PMID 35811015]; acyl-CoA; aflatoxin B1 [PMID 19770486, 20106945, 22100608, 27153756]; all-trans-retinoic acid [PMID 33167477]; benzo[a]pyrene [PMID 20106945, 26238291, 32234424]; benzo[a]pyrene diol epoxide I [PMID 20018196]; benzo[e]pyrene [PMID 30157460]; bicalutamide [PMID 15638997]; bisphenol A [PMID 21786754, 30903817, 31601247, 34186270]; caffeine [PMID 35688186]; cisplatin [PMID 24280081, 35367536, 36006825]; copper(II) sulfate [PMID 19549813]; cyclosporin A [PMID 20106945, 25562108, 27989131]; decanoyl-CoA; dicrotophos [PMID 28302478]; hexanoyl-CoA.
PECR is affected by isotretinoin [PMID 20436886]; ivermectin [PMID 32959892]; lauroyl-CoA; lipopolysaccharide [PMID 35811015]; methapyrilene [PMID 30157460]; methotrexate [PMID 17400583]; methyl methanesulfonate [PMID 23649840]; nickel atom [PMID 24768652, 25583101]; ochratoxin A [PMID 19287073]; oleic acid [PMID 30611723]; paracetamol [PMID 25704631]; quercetin [PMID 21632981]; sodium arsenite [PMID 29301061, 32844245]; testosterone [PMID 33359661]; valproic acid [PMID 28001369, 29154799]; vorinostat [PMID 27188386].
PECR is in a complex with RORA.